Pathway figure: Intracellular estrogen receptor and epidermal growth factor receptor signaling pathway in non-small cell lung cancer
Paper: Estrogen receptors as the novel therapeutic biomarker in non-small cell lung cancer. Hideki Kawai. World J Clin Oncol. 2014 Dec 10;5(5):1020-1027. PMC4259928, F1
Automatic matches of the figure's words to Homo sapiens gene names (unchecked): AKT1, PIK3R6, PIK3R5, AKT3, AKT2, MAPK10, MAPK12, MAPK1, PIK3R4, EGF, MAPK9, PIK3R3, PIK3CG, PIK3CA, MAPK13, MAPK11, MAPK14, PIK3CB, PIK3CD, MAPK8, MAPK3

Caption: Intracellular estrogen receptor and epidermal growth factor receptor signaling pathway in non-small cell lung cancer. A: Mechanisms of ER and EGFR signaling in NSCLC. E2 (17β-estradiol)-bound ER acts in part as a transcription factor in the nucleus. Once the ER binds to the DNA in the estrogen response element of a gene, it generally recruits co-activator complexes to modulate gene transcription (genomic signal). In addition, E2-bound ER also acts in the cytoplasm (non-genomic signal) by interacting with downstream mediators of EGFR signaling, such as MAPK and PI3K/AKT. EGFR is a cell membrane receptor tyrosine kinase that transmits a signal when it binds EGF; B: Mechanisms of combination therapy for NSCLC. The estrogen antagonist fulv binds to ERs and blocks estrogen signaling. EGFR-TKIs, such as gefitinib or erlotinib, bind to mtEGFR and inhibit EGFR signaling. Both treatments block the interaction between ER and EGFR signaling. EGFR: Epidermal growth factor receptor; ER: Estrogen receptor; TKI: Tyrosine kinase inhibitor.
